MNXR170207: reaction in the MetaNetX namespace

Reaction: NADH + H(+) + 3,4-dihydroxyphenylacetate + O2 = 2,4,5-trihydroxyphenylacetate + NAD(+) + H2O
Mass and charge balanced.
Compounds:
- NADH (MNXM10; chebi:57945), C21H27N7O14P2, charge -2, SMILES NC(=O)C1=CN([C@@H]2O[C@H](COP(=O)([O-])OP(=O)([O-])OC[C@H]3O[C@@H](N4C=NC5=C4N=CN=C5N)[C@H](O)[C@@H]3O)[C@@H](O)[C@H]2O)C=CC1
- H(+) (MNXM1; mnx:PROTON), H, charge 1, SMILES [H+]
- 3,4-dihydroxyphenylacetate (MNXM645; chebi:17612), C8H7O4, charge -1, SMILES O=C([O-])CC1=CC=C(O)C(O)=C1
- O2 (MNXM735438; chebi:15379), O2, charge 0, SMILES O=O
- 2,4,5-trihydroxyphenylacetate (MNXM499959; chebi:138056), C8H7O5, charge -1, SMILES O=C([O-])CC1=C(O)C=C(O)C(O)=C1
- NAD(+) (MNXM8; chebi:57540), C21H26N7O14P2, charge -1, SMILES NC(=O)C1=CC=C[N+]([C@@H]2O[C@H](COP(=O)([O-])OP(=O)([O-])OC[C@H]3O[C@@H](N4C=NC5=C4N=CN=C5N)[C@H](O)[C@@H]3O)[C@@H](O)[C@H]2O)=C1
- H2O (WATER; mnx:WATER), H2O, charge 0, SMILES [H]O[H]

The same reaction in each source database:
- Rhea 54088: 3,4-dihydroxyphenylacetate + NADH + O2 + H(+) = 2,4,5-trihydroxyphenylacetate + NAD(+) + H2O
